# MINDY3
Type: protein
Organism: Homo sapiens
Identifier: Q9H8M7
Protein name: Ubiquitin carboxyl-terminal hydrolase MINDY-3

Curated causal relations that act on it:
SMURF1 (E3 ubiquitin-protein ligase SMURF1) acts, with unknown effect, on MINDY3 by ubiquitination.
  Evidence (PMID 20804422; in vitro): Recombinant proteins were used to profile substrate ubiquitination by the Smurf1 ubiquitin ligase on a global scale using protein microarrays. T Proteins ubiquitinated on the protein microarray were confirmed as potential substrates of the Smurf1 activity using an off chip in vitro ubiquitination assay.